Ortholog: Bcl-2-like protein 11
KEGG ortholog K16341
Symbol: BCL2L11, BIM

Pathways:
EGFR tyrosine kinase inhibitor resistance (map01521)
FoxO signaling pathway (map04068)
PI3K-Akt signaling pathway (map04151)
Apoptosis (map04210)
Apoptosis - multiple species (map04215)
Non-alcoholic fatty liver disease (map04932)
Epstein-Barr virus infection (map05169)
Pathways in cancer (map05200)
MicroRNAs in cancer (map05206)
Colorectal cancer (map05210)

Genes in model organisms:
Homo sapiens (human): BCL2L11
Mus musculus (house mouse): Bcl2l11
Rattus norvegicus (rat): Bcl2l11
Danio rerio (zebrafish): bcl2l11

References:
Bouillet P and Strasser A. BH3-only proteins - evolutionarily conserved proapoptotic Bcl-2 family members essential for initiating programmed cell death. J Cell Sci 115:1567-74 (2002)
U M et al. Molecular cloning and characterization of six novel isoforms of human Bim, a member of the proapoptotic Bcl-2 family. FEBS Lett 509:135-41 (2001) doi:10.1016/S0014-5793(01)03145-3
